homopiloquinone, piloquinone biosynthetic gene cluster from Streptomyces sp. FXJ8.102 (MIBiG BGC0002506)

Organism: Streptomyces sp. FXJ8.102 (NCBI taxon 1581323)
Biosynthetic class: PKS
Locus: MN158712.1, positions 1-23837. Evidence linking the locus to the compound: Heterologous expression
Annotation: completeness unknown, quality questionable.

Compounds
- homopiloquinone: SMILES CCC(C)CCC(=O)C1=C(C)C(O)=C2C(=O)C(=O)C3C(O)=CC=CC3C2=C1; database ids npatlas:NPA033490
- piloquinone: SMILES CC1=C(C=C2C3=C(C(=CC=C3)O)C(=O)C(=O)C2=C1O)C(=O)CCC(C)C; database ids npatlas:NPA001187, pubchem:624669

Genes, in cluster order
- plqR1 (QFS19033.1): SARP family regulator. predicted role: regulatory
- plqR2 (QFS19034.1): TetR family regulator. predicted role: regulatory
- plqV (QFS19035.1): NAD(P)-dependent oxidoreductase. predicted role: other
- plqU (QFS19036.1): FAD dependent monooxygenase. predicted role: biosynthetic, additional
- plqT (QFS19037.1): AknX family monooxygenase
- plqS (QFS19038.1): cyclase
- plqQ (QFS19039.1): unknown
- plqP (QFS19040.1): OxyM family protein. predicted role: biosynthetic, additional; domain order PKS_KR
- plqO (QFS19041.1): luciferase-like monooxygenase. predicted role: other
- plqN (QFS19042.1): oxidoreductase
- plqM (QFS19043.1): ZhuC family acyltransferase. predicted role: biosynthetic, additional; domain order PKS_AT
- plqA (QFS19044.1): ketosynthase alpha subunit. predicted role: biosynthetic; domain order PKS_KS(Iterative-KS)
- plqB (QFS19045.1): ketosynthase beta subunit. predicted role: biosynthetic; domain order PKS_KS(Iterative-KS)
- plqC (QFS19046.1): acyl carrier protein. predicted role: biosynthetic, additional; domain order ACP
- plqD (QFS19047.1): phosphotransferase. predicted role: biosynthetic, additional; domains APH
- plqE (QFS19048.1): ketoreductase. predicted role: biosynthetic, additional; domain order PKS_KR
- plqF (QFS19049.1): oxidoreductase. predicted role: biosynthetic, additional; domain order PKS_ER
- plqG (QFS19050.1): unknown
- plqH (QFS19051.1): Alp1R family transporter. predicted role: transport
- plqI (QFS19052.1): cyclase. predicted role: biosynthetic, additional
- plqJ (QFS19053.1): START domain family cyclase. predicted role: biosynthetic, additional; domain order Polyketide_cyc2 - Polyketide_cyc2
- plqK (QFS19054.1): ketoreductase. predicted role: biosynthetic, additional; domain order PKS_KR
- plqL (QFS19055.1): ActVB family FMN reductase. predicted role: biosynthetic, additional

References: PMID 32786260, doi:10.1021/acschembio.0c00581